ERAP2: innate immunity interactions
Curated in InnateDB. Organism: Homo sapiens.

- ERAP2 interacts with IRF1 (transcriptional regulation; ERAP2 dna). electrophoretic mobility supershift assay, kidney cell line, PMID 15691326
- ERAP2 interacts with IRF2 (transcriptional regulation; ERAP2 dna). electrophoretic mobility supershift assay, kidney cell line, PMID 15691326
- ERAP2 interacts with POLR2F (transcriptional regulation; ERAP2 dna). chromatin immunoprecipitation assay, lymphocyte, Burkitt lymphoma cell line, PMID 23994473